Reaction catalysed:
- L-dopa + O2 = 5-(L-alanin-3-yl)-2-hydroxy-cis,cis-muconate 6-semialdehyde + H(+)
Rhea reactions: L-dopa + O2 = 5-(L-alanin-3-yl)-2-hydroxy-cis,cis-muconate 6-semialdehyde + H(+) (RHEA:18465)
Cofactors recorded on its proteins: Fe(2+) (1)
Pathways recorded on its proteins:
- Antibiotic biosynthesis; lincomycin biosynthesis (1)

Swiss-Prot proteins (1 in 1 organisms):
- Streptomyces lincolnensis: lmbB1 (Q54354)

This is EC 1.13.11.30, stizolobinate synthase.
Class: Oxidoreductases (EC 1.-.-.-) > Acting on single donors with incorporation of molecular oxygen (oxygenases). The oxygen incorporated need not be derived from O2 (EC 1.13.-.-) > With incorporation of two atoms of oxygen (EC 1.13.11.-)
Comments:
- The intermediate product undergoes ring closure and oxidation, with NAD(P)(+) as acceptor, to stizolobinic acid.
